ClpA/ClpB
Organism: Homo sapiens
Source: UniProt family, family

Members (6):
CLPB, TOR1A, TOR1B, TOR2A, TOR3A, TOR4A